L-tryptophan degradation XIII (reductive Stickland reaction)

Organisms with evidence: Arabidopsis thaliana, Saccharomyces cerevisiae, Clostridium sporogenes
Source: MetaCyc
The source copy stores no step order; order and directions below are inferred from shared metabolites.

Identifier: PWY-8017
Synonyms: L-tryptophan reductive fermentation; L-tryptophan fermentation
Pathway class: Stickland Fermentation (Reductive Branch); L-tryptophan Degradation
Sub-pathways: L-tryptophan degradation IV (via indole-3-lactate)
Expected taxonomic range: Bacteria

Reactions in order:
1. L-tryptophan + 2-oxoglutarate <=> (indol-3-yl)pyruvate + L-glutamate (EC 2.6.1.1, 2.6.1.27; TRYPTOPHAN-AMINOTRANSFERASE-RXN)
   enzyme: L-tryptophan transaminase, gene not recorded (protein L-aromatic amino acid transaminase); cofactors: pyridoxal 5'-phosphate
   enzyme: L-tryptophan aminotransferase, gene not recorded; cofactors: pyridoxal 5'-phosphate
   enzyme: L-tryptophan aminotransferase, gene not recorded (protein aromatic amino acid aminotransferase subunit); inhibited by (indol-3-yl)pyruvate (competitive)
   enzyme: L-tryptophan:2-oxoglutarate aminotransferase [Arabidopsis thaliana], encoded by TAA1 (At1g70560); cofactors: pyridoxal 5'-phosphate; located in cytoplasm
   enzyme: L-tryptophan transaminase, gene not recorded
   enzyme: L-tryptophan:2-oxoglutarate aminotransferase [Saccharomyces cerevisiae], encoded by ARO8 (YGL202W); cofactors: pyridoxal 5'-phosphate
2. (indol-3-yl)pyruvate + NADH + H+ => (R)-3-(indol-3-yl)lactate + NAD+ (EC 1.1.1.110; INDOLELACTATE-DEHYDROGENASE-RXN)
   enzyme: indole-3-lactate dehydrogenase, gene not recorded
   enzyme: indole-3-pyruvate reductase [Clostridium sporogenes], encoded by fldH (IYC_08803)
3. 3-(indol-3-yl)acrylate + a reduced electron-transfer flavoprotein => 3-(1H-indol-3-yl)propanoate + an oxidized electron-transfer flavoprotein + H+ (EC 1.3.8.15; RXN-19885)
   enzyme: (indolyl)propenoate reducatse [Clostridium sporogenes], encoded by acdA (CLOSPO_00312)
4. 3-(indol-3-yl)acrylate + (R)-3-(indol-3-yl)lactoyl-CoA <=> 3-(indol-3-yl)acryloyl-CoA + (R)-3-(indol-3-yl)lactate (EC 2.8.3.17; RXN-19895)
   enzyme: (indol-3-yl)-acryloyl-CoA:(indol-3-yl)-(R)-lactate CoA-transferase [Clostridium sporogenes], encoded by fldA (Q93AM1)
5. (R)-3-(indol-3-yl)lactoyl-CoA => 3-(indol-3-yl)acryloyl-CoA + H2O (EC 4.2.1.175; RXN-19896)
   enzyme: (indol-3-yl)-(R)-lactoyl-CoA dehydratase, gene not recorded; cofactors: a [4Fe-4S] iron-sulfur cluster
   enzyme: (indol-3-yl)-(R)-lactoyl-CoA dehydratase [Clostridium sporogenes], encoded by fldB (Q93AL9), fldC (Q93AL8)

Genes (7): TAA1, ARO8, fldH, acdA, fldA, fldB, fldC
